Resveratrol (part 23 of 38)
Homo sapiens, Comparative Toxicogenomics Database, MeSH D000077185

- [Plant Extracts co-treated with Resveratrol] results in decreased expression of PLA2G2F mRNA (PMID 23557933)
- [Plant Extracts co-treated with Resveratrol] results in increased expression of PLA2G4A mRNA (PMID 23557933)
- [Plant Extracts co-treated with Resveratrol] results in decreased expression of PLA2G4D mRNA (PMID 23557933)
- [Plant Extracts co-treated with Resveratrol] results in increased expression of PLAA mRNA (PMID 23557933)
- [Plant Extracts co-treated with Resveratrol] results in decreased expression of PLAC9 mRNA (PMID 23557933)
- Dactinomycin inhibits the reaction [Resveratrol results in increased expression of PLAT mRNA] (PMID 11236827)
- Dactinomycin inhibits the reaction [Resveratrol results in increased expression of PLAU mRNA] (PMID 11236827)
- Gefitinib promotes the reaction [Resveratrol inhibits the reaction [lysophosphatidic acid results in increased expression of PLAU mRNA]] (PMID 23127547)
- pyrazolanthrone promotes the reaction [Resveratrol results in decreased expression of PLAU protein] (PMID 23437203)
- Resveratrol inhibits the reaction [lysophosphatidic acid results in increased expression of PLAU mRNA] (PMID 23127547)
- Resveratrol inhibits the reaction [SP1 protein binds to PLAU promoter] (PMID 23437203)
- Resveratrol promotes the reaction [Gefitinib inhibits the reaction [lysophosphatidic acid results in increased expression of PLAU mRNA]] (PMID 23127547)
- Resveratrol results in decreased expression of and results in decreased activity of PLAU protein (PMID 23437203)
- Resveratrol inhibits the reaction [15-Hydroxy-11 alpha,9 alpha-(epoxymethano)prosta-5,13-dienoic Acid results in increased expression of PLCB3 protein modified form] (PMID 18291361)
- [Plant Extracts co-treated with Resveratrol] results in increased expression of PLCD1 mRNA (PMID 23557933)
- [Plant Extracts co-treated with Resveratrol] results in decreased expression of PLCD3 mRNA (PMID 23557933)
- [Plant Extracts co-treated with Resveratrol] results in decreased expression of PLCD4 mRNA (PMID 23557933)
- [Plant Extracts co-treated with Resveratrol] results in increased expression of PLCG2 mRNA (PMID 23557933)
- [Plant Extracts co-treated with Resveratrol] results in increased expression of PLD1 mRNA (PMID 23557933)
- [Plant Extracts co-treated with Resveratrol] results in decreased expression of PLD5 mRNA (PMID 23557933)
- [Plant Extracts co-treated with Resveratrol] results in increased expression of PLEK mRNA (PMID 23557933)
- [Coumestrol co-treated with Resveratrol] results in decreased expression of PLEKHA5 mRNA (PMID 19167446)
- [Plant Extracts co-treated with Resveratrol] results in increased expression of PLEKHA8 mRNA (PMID 23557933)
- [Plant Extracts co-treated with Resveratrol] results in decreased expression of PLEKHB1 mRNA (PMID 23557933)
- [Plant Extracts co-treated with Resveratrol] results in increased expression of PLEKHB2 mRNA (PMID 23557933)
- [Coumestrol co-treated with Resveratrol] results in decreased expression of PLEKHF2 mRNA (PMID 19167446)
- [Plant Extracts co-treated with Resveratrol] results in decreased expression of PLEKHG5 mRNA (PMID 23557933)
- [Plant Extracts co-treated with Resveratrol] results in increased expression of PLGRKT mRNA (PMID 23557933)
- [Plant Extracts co-treated with Resveratrol] results in increased expression of PLIN3 mRNA (PMID 23557933)
- [Plant Extracts co-treated with Resveratrol] results in decreased expression of PLIN4 mRNA (PMID 23557933)
- [Coumestrol co-treated with Resveratrol] results in increased expression of PLK1 mRNA (PMID 19167446)
- [Coumestrol co-treated with Resveratrol] results in increased expression of PLK4 mRNA (PMID 19167446)
- [Plant Extracts co-treated with Resveratrol] results in increased expression of PLK4 mRNA (PMID 23557933)
- [Coumestrol co-treated with Resveratrol] results in increased expression of PLOD2 mRNA (PMID 19167446)
- [Plant Extracts co-treated with Resveratrol] results in increased expression of PLPBP mRNA (PMID 23557933)
- [Coumestrol co-treated with Resveratrol] results in decreased expression of PLPP2 mRNA (PMID 19167446)
- [Plant Extracts co-treated with Resveratrol] results in decreased expression of PLPP2 mRNA (PMID 23557933)
- [Plant Extracts co-treated with Resveratrol] results in increased expression of PLSCR1 mRNA (PMID 23557933)
- [Plant Extracts co-treated with Resveratrol] results in decreased expression of PLSCR3 mRNA (PMID 23557933)
- [Coumestrol co-treated with Resveratrol] results in increased expression of PMAIP1 mRNA (PMID 19167446)
- [Plant Extracts co-treated with Resveratrol] results in decreased expression of PML mRNA (PMID 23557933)
- Resveratrol promotes the reaction [PML protein binds to SP100 protein] (PMID 19631782)
- Resveratrol promotes the reaction [PML protein binds to SUMO1 protein] (PMID 19631782)
- Resveratrol promotes the reaction [PML protein binds to TP53 protein] (PMID 19631782)
- [Coumestrol co-treated with Resveratrol] results in decreased expression of PMP22 mRNA (PMID 19167446)
- [Plant Extracts co-treated with Resveratrol] results in increased expression of PMPCA mRNA (PMID 23557933)
- [Coumestrol co-treated with Resveratrol] results in increased expression of PMS1 mRNA (PMID 19167446)
- [Plant Extracts co-treated with Resveratrol] results in increased expression of PMS2 mRNA (PMID 23557933)
- [Plant Extracts co-treated with Resveratrol] results in decreased expression of PMS2P5 mRNA (PMID 23557933)
- [Plant Extracts co-treated with Resveratrol] results in decreased expression of PNLIPRP1 mRNA (PMID 23557933)
- [Plant Extracts co-treated with Resveratrol] results in increased expression of PNO1 mRNA (PMID 23557933)
- [Coumestrol co-treated with Resveratrol] results in increased expression of PNP mRNA (PMID 19167446)
- [Plant Extracts co-treated with Resveratrol] results in decreased expression of PNPLA2 mRNA (PMID 23557933)
- [Plant Extracts co-treated with Resveratrol] results in increased expression of PNPLA8 mRNA (PMID 23557933)
- [Plant Extracts co-treated with Resveratrol] results in increased expression of PNPT1 mRNA (PMID 23557933)
- [Coumestrol co-treated with Resveratrol] results in decreased expression of PNRC1 mRNA (PMID 19167446)
- [Plant Extracts co-treated with Resveratrol] results in decreased expression of PNRC1 mRNA (PMID 23557933)
- [Plant Extracts co-treated with Resveratrol] results in increased expression of PNRC2 mRNA (PMID 23557933)
- [Plant Extracts co-treated with Resveratrol] results in increased expression of POC5 mRNA (PMID 23557933)
- [Plant Extracts co-treated with Resveratrol] results in decreased expression of PODNL1 mRNA (PMID 23557933)
- [Plant Extracts co-treated with Resveratrol] results in increased expression of POGK mRNA (PMID 23557933)
- [Plant Extracts co-treated with Resveratrol] results in increased expression of POGLUT1 mRNA (PMID 23557933)
- [Coumestrol co-treated with Resveratrol] results in increased expression of POLA1 mRNA (PMID 19167446)
- [Plant Extracts co-treated with Resveratrol] results in increased expression of POLA1 mRNA (PMID 23557933)
- [Coumestrol co-treated with Resveratrol] results in increased expression of POLA2 mRNA (PMID 19167446)
- [Coumestrol co-treated with Resveratrol] results in increased expression of POLD1 mRNA (PMID 19167446)
- [Coumestrol co-treated with Resveratrol] results in increased expression of POLD2 mRNA (PMID 19167446)
- [Coumestrol co-treated with Resveratrol] results in increased expression of POLD3 mRNA (PMID 19167446)
- [Plant Extracts co-treated with Resveratrol] results in increased expression of POLDIP3 mRNA (PMID 23557933)
- [Coumestrol co-treated with Resveratrol] results in increased expression of POLE2 mRNA (PMID 19167446)
- [Plant Extracts co-treated with Resveratrol] results in increased expression of POLG2 mRNA (PMID 23557933)
- [Coumestrol co-treated with Resveratrol] results in decreased expression of POLI mRNA (PMID 19167446)
- [Plant Extracts co-treated with Resveratrol] results in increased expression of POLI mRNA (PMID 23557933)
- [Plant Extracts co-treated with Resveratrol] results in increased expression of POLK mRNA (PMID 23557933)
- [Plant Extracts co-treated with Resveratrol] results in increased expression of POLR1C mRNA (PMID 23557933)
- [Plant Extracts co-treated with Resveratrol] results in increased expression of POLR1E mRNA (PMID 23557933)
- [Plant Extracts co-treated with Resveratrol] results in decreased expression of POLR1H mRNA (PMID 23557933)
- [Plant Extracts co-treated with Resveratrol] results in increased expression of POLR1H mRNA (PMID 23557933)
- [Plant Extracts co-treated with Resveratrol] results in increased expression of POLR2B mRNA (PMID 23557933)
- [Plant Extracts co-treated with Resveratrol] results in increased expression of POLR2G mRNA (PMID 23557933)
- [Plant Extracts co-treated with Resveratrol] results in increased expression of POLR2I mRNA (PMID 23557933)
- [Plant Extracts co-treated with Resveratrol] results in decreased expression of POLR2L mRNA (PMID 23557933)
- [Plant Extracts co-treated with Resveratrol] results in increased expression of POLR3B mRNA (PMID 23557933)
- [Plant Extracts co-treated with Resveratrol] results in increased expression of POLR3F mRNA (PMID 23557933)
- [Plant Extracts co-treated with Resveratrol] results in decreased expression of POM121 mRNA (PMID 23557933)
- [Plant Extracts co-treated with Resveratrol] results in decreased expression of POM121C mRNA (PMID 23557933)
- [Plant Extracts co-treated with Resveratrol] results in decreased expression of POM121L10P mRNA (PMID 23557933)
- [Plant Extracts co-treated with Resveratrol] results in decreased expression of POM121L12 mRNA (PMID 23557933)
- [Plant Extracts co-treated with Resveratrol] results in decreased expression of POMGNT2 mRNA (PMID 23557933)
- 7-ketocholesterol inhibits the reaction [Resveratrol results in increased expression of PON1 mRNA] (PMID 15458977)
- Resveratrol results in increased expression of and results in increased activity of PON1 protein (PMID 17879943, 24478552)
- [Plant Extracts co-treated with Resveratrol] results in increased expression of PON2 mRNA (PMID 23557933)
- [Plant Extracts co-treated with Resveratrol] results in increased expression of POP5 mRNA (PMID 23557933)
- [Plant Extracts co-treated with Resveratrol] results in increased expression of POT1 mRNA (PMID 23557933)
- [Plant Extracts co-treated with Resveratrol] results in decreased expression of POTEC mRNA (PMID 23557933)
- [Plant Extracts co-treated with Resveratrol] results in decreased expression of POU2F3 mRNA (PMID 23557933)
- [Plant Extracts co-treated with Resveratrol] results in decreased expression of POU3F2 mRNA (PMID 23557933)
- [Plant Extracts co-treated with Resveratrol] results in decreased expression of POU3F3 mRNA (PMID 23557933)
- [Plant Extracts co-treated with Resveratrol] results in decreased expression of POU5F1 mRNA (PMID 23557933)
- [Plant Extracts co-treated with Resveratrol] results in decreased expression of POU5F2 mRNA (PMID 23557933)
- [Plant Extracts co-treated with Resveratrol] results in decreased expression of POU6F2 mRNA (PMID 23557933)
- [Plant Extracts co-treated with Resveratrol] results in increased expression of PPA2 mRNA (PMID 23557933)
- dorsomorphin inhibits the reaction [Resveratrol results in decreased expression of PPARA mRNA] (PMID 24584901)
- Resveratrol binds to and results in increased activity of PPARA protein (PMID 24454499)
- [2-chloro-5-nitrobenzanilide binds to and results in decreased activity of PPARG protein] inhibits the reaction [Resveratrol results in decreased abundance of Cholesterol] (PMID 20372816)
- [2-chloro-5-nitrobenzanilide binds to and results in decreased activity of PPARG protein] which results in decreased susceptibility to Resveratrol (PMID 20372816)
- 2-chloro-5-nitrobenzanilide inhibits the reaction [Resveratrol results in increased expression of PPARG mRNA] (PMID 23041272)
- dorsomorphin inhibits the reaction [Resveratrol results in decreased expression of PPARG mRNA] (PMID 24584901)
- Resveratrol binds to and results in increased activity of PPARG protein (PMID 24454499)
- Resveratrol inhibits the reaction [Linoleic Acid results in increased expression of PPARG protein] (PMID 25672876)
- Resveratrol inhibits the reaction [Linoleic Acids, Conjugated results in decreased activity of PPARG protein] (PMID 18776171)
- Resveratrol inhibits the reaction [Linoleic Acids, Conjugated results in increased phosphorylation of and results in increased activity of PPARG protein] (PMID 18776171)
- 1H-(1,2,4)oxadiazolo(4,3-a)quinoxalin-1-one inhibits the reaction [Resveratrol results in increased expression of PPARGC1A mRNA] (PMID 24041027)
- dorsomorphin inhibits the reaction [Resveratrol inhibits the reaction [tert-Butylhydroperoxide results in decreased expression of PPARGC1A protein]] (PMID 25522270)
- PPARGC1A mutant form inhibits the reaction [Resveratrol results in increased expression of SIRT3 mRNA] (PMID 25522270)
- PPARGC1A mutant form inhibits the reaction [Resveratrol results in increased expression of SIRT3 protein] (PMID 25522270)
- Resveratrol affects the reaction [PRKN gene mutant form affects the expression of PPARGC1A mRNA] (PMID 24582596)
- Resveratrol affects the reaction [PRKN gene mutant form affects the expression of PPARGC1A protein] (PMID 24582596)
- Resveratrol inhibits the reaction [tert-Butylhydroperoxide results in decreased expression of PPARGC1A protein] (PMID 25522270)
- Resveratrol promotes the reaction [lipopolysaccharide, E coli O55-B5 results in increased expression of PPARGC1A mRNA] (PMID 24041027)
- SIRT1 protein affects the reaction [Resveratrol results in decreased acetylation of PPARGC1A protein] (PMID 34216621)
- STK11 protein affects the reaction [Resveratrol results in decreased acetylation of PPARGC1A protein] (PMID 34216621)
- tin protoporphyrin IX inhibits the reaction [Resveratrol promotes the reaction [lipopolysaccharide, E coli O55-B5 results in increased expression of PPARGC1A mRNA]] (PMID 24041027)
- tin protoporphyrin IX inhibits the reaction [Resveratrol results in increased expression of PPARGC1A mRNA] (PMID 24041027)
- [Plant Extracts co-treated with Resveratrol] results in increased expression of PPHLN1 mRNA (PMID 23557933)
- [Coumestrol co-treated with Resveratrol] results in increased expression of PPIF mRNA (PMID 19167446)
- [Coumestrol co-treated with Resveratrol] results in decreased expression of PPL mRNA (PMID 19167446)
- [Plant Extracts co-treated with Resveratrol] results in decreased expression of PPL mRNA (PMID 23557933)
- [Plant Extracts co-treated with Resveratrol] results in increased expression of PPM1A mRNA (PMID 23557933)
- [Plant Extracts co-treated with Resveratrol] results in increased expression of PPM1B mRNA (PMID 23557933)
- [Plant Extracts co-treated with Resveratrol] results in increased expression of PPM1D mRNA (PMID 23557933)
- [Coumestrol co-treated with Resveratrol] results in increased expression of PPM1E mRNA (PMID 19167446)
- [Plant Extracts co-treated with Resveratrol] results in increased expression of PPP1CB mRNA (PMID 23557933)
- [Plant Extracts co-treated with Resveratrol] results in increased expression of PPP1CC mRNA (PMID 23557933)
- [Plant Extracts co-treated with Resveratrol] results in decreased expression of PPP1R11 mRNA (PMID 23557933)
- [Plant Extracts co-treated with Resveratrol] results in decreased expression of PPP1R13L mRNA (PMID 23557933)
- [Plant Extracts co-treated with Resveratrol] results in decreased expression of PPP1R14D mRNA (PMID 23557933)
- [Plant Extracts co-treated with Resveratrol] results in decreased expression of PPP1R15A mRNA (PMID 23557933)
- [Plant Extracts co-treated with Resveratrol] results in decreased expression of PPP1R18 mRNA (PMID 23557933)
- [Plant Extracts co-treated with Resveratrol] results in decreased expression of PPP1R1A mRNA (PMID 23557933)
- [Plant Extracts co-treated with Resveratrol] results in decreased expression of PPP1R27 mRNA (PMID 23557933)
- [Plant Extracts co-treated with Resveratrol] results in increased expression of PPP2CA mRNA (PMID 23557933)
- [Plant Extracts co-treated with Resveratrol] results in increased expression of PPP2R2D mRNA (PMID 23557933)
- [Plant Extracts co-treated with Resveratrol] results in increased expression of PPP2R3C mRNA (PMID 23557933)
- [Plant Extracts co-treated with Resveratrol] results in increased expression of PPP3CA mRNA (PMID 23557933)
- [Plant Extracts co-treated with Resveratrol] results in decreased expression of PPP3R2 mRNA (PMID 23557933)
- [Plant Extracts co-treated with Resveratrol] results in increased expression of PPP4R2 mRNA (PMID 23557933)
- [Plant Extracts co-treated with Resveratrol] results in increased expression of PPP4R3A mRNA (PMID 23557933)
- [Plant Extracts co-treated with Resveratrol] results in increased expression of PPP4R3B mRNA (PMID 23557933)
- [Plant Extracts co-treated with Resveratrol] results in increased expression of PPTC7 mRNA (PMID 23557933)
- [Plant Extracts co-treated with Resveratrol] results in increased expression of PPWD1 mRNA (PMID 23557933)
- [Plant Extracts co-treated with Resveratrol] results in decreased expression of PPY2P mRNA (PMID 23557933)
- [Plant Extracts co-treated with Resveratrol] results in decreased expression of PRAF2 mRNA (PMID 23557933)
- [Plant Extracts co-treated with Resveratrol] results in decreased expression of PRAMEF15 mRNA (PMID 23557933)
- [Plant Extracts co-treated with Resveratrol] results in decreased expression of PRAMEF19 mRNA (PMID 23557933)
- [Plant Extracts co-treated with Resveratrol] results in decreased expression of PRAMEF20 mRNA (PMID 23557933)
- [Plant Extracts co-treated with Resveratrol] results in decreased expression of PRAMEF22 mRNA (PMID 23557933)
- [Plant Extracts co-treated with Resveratrol] results in decreased expression of PRAMEF5 mRNA (PMID 23557933)
- [Plant Extracts co-treated with Resveratrol] results in decreased expression of PRAMEF7 mRNA (PMID 23557933)
- [Plant Extracts co-treated with Resveratrol] results in decreased expression of PRAP1 mRNA (PMID 23557933)
- [Plant Extracts co-treated with Resveratrol] results in decreased expression of PRB1 mRNA (PMID 23557933)
- [Plant Extracts co-treated with Resveratrol] results in decreased expression of PRB2 mRNA (PMID 23557933)
- [Plant Extracts co-treated with Resveratrol] results in decreased expression of PRB3 mRNA (PMID 23557933)
- [Plant Extracts co-treated with Resveratrol] results in decreased expression of PRCC mRNA (PMID 23557933)
- [Plant Extracts co-treated with Resveratrol] results in decreased expression of PRDM12 mRNA (PMID 23557933)
- [Plant Extracts co-treated with Resveratrol] results in decreased expression of PRDM13 mRNA (PMID 23557933)
- [Plant Extracts co-treated with Resveratrol] results in decreased expression of PRDM14 mRNA (PMID 23557933)
- [Plant Extracts co-treated with Resveratrol] results in decreased expression of PRDM16 mRNA (PMID 23557933)
- [Plant Extracts co-treated with Resveratrol] results in decreased expression of PRDM16-DT mRNA (PMID 23557933)
- [Plant Extracts co-treated with Resveratrol] results in decreased expression of PRDM8 mRNA (PMID 23557933)
- 2-(2-amino-3-methoxyphenyl)-4H-1-benzopyran-4-one inhibits the reaction [Resveratrol results in increased expression of PRF1 protein] (PMID 20082299)
- pyrazolanthrone inhibits the reaction [Resveratrol results in increased expression of PRF1 protein] (PMID 20082299)
- [Coumestrol co-treated with Resveratrol] results in increased expression of PRIM1 mRNA (PMID 19167446)
- [Coumestrol co-treated with Resveratrol] results in increased expression of PRIM2 mRNA (PMID 19167446)
- [Plant Extracts co-treated with Resveratrol] results in decreased expression of PRIMA1 mRNA (PMID 23557933)
- Resveratrol inhibits the reaction [Glucose results in decreased phosphorylation of and results in decreased activity of PRKAA1 protein] (PMID 16873680)
- [Resveratrol results in increased activity of SIRT1 protein] inhibits the reaction [Glucose results in decreased phosphorylation of and results in decreased activity of PRKAA1 protein] (PMID 18482975)
- [Resveratrol results in increased activity of SIRT1 protein] which results in increased phosphorylation of and results in increased activity of PRKAA1 protein (PMID 18482975)
- Resveratrol results in increased phosphorylation of and results in increased activity of PRKAA1 protein (PMID 16873680)
- PRKAA2 protein promotes the reaction [Resveratrol inhibits the reaction [Glucose results in increased abundance of Triglycerides]] (PMID 18482975)
- Resveratrol inhibits the reaction [Glucose results in decreased phosphorylation of and results in decreased activity of PRKAA2 protein] (PMID 18482975)
- [Resveratrol inhibits the reaction [Glucose results in decreased phosphorylation of and results in decreased activity of PRKAA2 protein]] which results in decreased abundance of Triglycerides (PMID 18482975)
- [Resveratrol results in increased activity of SIRT1 protein] inhibits the reaction [Glucose results in decreased phosphorylation of and results in decreased activity of PRKAA2 protein] (PMID 18482975)
- [Resveratrol results in increased activity of SIRT1 protein] which results in increased phosphorylation of and results in increased activity of PRKAA2 protein (PMID 18482975)
- Resveratrol results in increased phosphorylation of and results in increased activity of PRKAA2 protein (PMID 16873680)
- [Resveratrol results in increased phosphorylation of PRKAA2 protein] which results in decreased abundance of Triglycerides (PMID 18482975)
- SIRT1 protein promotes the reaction [[Resveratrol inhibits the reaction [Glucose results in decreased phosphorylation of and results in decreased activity of PRKAA2 protein]] which results in decreased abundance of Triglycerides] (PMID 18482975)
- SIRT1 protein promotes the reaction [Resveratrol results in increased phosphorylation of PRKAA2 protein] (PMID 18482975)
- STK11 protein promotes the reaction [[Resveratrol results in increased activity of SIRT1 protein] which results in increased phosphorylation of PRKAA2 protein] (PMID 18482975)
- PRKACA protein affects the reaction [[TNF protein co-treated with Resveratrol] results in increased expression of SIRT1 protein] (PMID 24145604)
- PRKACA protein promotes the reaction [Resveratrol results in increased degradation of SQSTM1 protein] (PMID 25943029)
- PRKACA protein promotes the reaction [Resveratrol results in increased expression of SIRT1 protein] (PMID 25943029)
- [TNF protein co-treated with Resveratrol] results in increased expression of PRKACA protein (PMID 24145604)
- [Plant Extracts co-treated with Resveratrol] results in decreased expression of PRKACG mRNA (PMID 23557933)
- [Plant Extracts co-treated with Resveratrol] results in decreased expression of PRKAG3 mRNA (PMID 23557933)
- N-(2-(4-bromocinnamylamino)ethyl)-5-isoquinolinesulfonamide inhibits the reaction [Resveratrol results in increased phosphorylation of PRKAR2A protein] (PMID 25943029)
- Resveratrol inhibits the reaction [Tetradecanoylphorbol Acetate results in increased localization of and results in increased phosphorylation of and results in increased activity of PRKCA protein] (PMID 14739659)
- Resveratrol inhibits the reaction [Tetradecanoylphorbol Acetate results in increased phosphorylation of PRKCA protein] (PMID 24672638)
- Resveratrol inhibits the reaction [Glucose results in increased activity of PRKCB protein] (PMID 20578705)
- Resveratrol inhibits the reaction [Tetradecanoylphorbol Acetate results in increased phosphorylation of PRKCB protein] (PMID 24672638)
- [Plant Extracts co-treated with Resveratrol] results in increased expression of PRKCD mRNA (PMID 23557933)
- [Plant Extracts co-treated with Resveratrol] results in increased expression of PRKCI mRNA (PMID 23557933)
- Resveratrol results in decreased phosphorylation of and results in decreased activity of PRKD1 protein (PMID 11008129)
- [Plant Extracts co-treated with Resveratrol] results in increased expression of PRKD3 mRNA (PMID 23557933)
- [Plant Extracts co-treated with Resveratrol] results in increased expression of PRKDC mRNA (PMID 23557933)
- Resveratrol results in increased oxidation of and results in increased activity of PRKG1 protein (PMID 31116951)
- PRKN gene mutant form inhibits the reaction [Resveratrol results in increased expression of SOD2 mRNA] (PMID 24582596)
- [Plant Extracts co-treated with Resveratrol] results in increased expression of PRKY mRNA (PMID 23557933)
- [Plant Extracts co-treated with Resveratrol] results in decreased expression of PRLH mRNA (PMID 23557933)
- [Plant Extracts co-treated with Resveratrol] results in decreased expression of PRLHR mRNA (PMID 23557933)
- [Plant Extracts co-treated with Resveratrol] results in decreased expression of PRM2 mRNA (PMID 23557933)
- [Plant Extracts co-treated with Resveratrol] results in increased expression of PRMT3 mRNA (PMID 23557933)
- [Plant Extracts co-treated with Resveratrol] results in increased expression of PRMT7 mRNA (PMID 23557933)
- [Plant Extracts co-treated with Resveratrol] results in increased expression of PRNP mRNA (PMID 23557933)
- [Plant Extracts co-treated with Resveratrol] results in decreased expression of PROCA1 mRNA (PMID 23557933)
- [Plant Extracts co-treated with Resveratrol] results in decreased expression of PRODH2 mRNA (PMID 23557933)
- [Plant Extracts co-treated with Resveratrol] results in decreased expression of PROK1 mRNA (PMID 23557933)
- [Plant Extracts co-treated with Resveratrol] results in decreased expression of PROKR1 mRNA (PMID 23557933)
- [Plant Extracts co-treated with Resveratrol] results in decreased expression of PROKR2 mRNA (PMID 23557933)
- [Coumestrol co-treated with Resveratrol] results in decreased expression of PROM2 mRNA (PMID 19167446)
- [Plant Extracts co-treated with Resveratrol] results in decreased expression of PROP1 mRNA (PMID 23557933)
- [Plant Extracts co-treated with Resveratrol] results in decreased expression of PROSER3 mRNA (PMID 23557933)
- [Plant Extracts co-treated with Resveratrol] results in decreased expression of PROX1 mRNA (PMID 23557933)
- [Plant Extracts co-treated with Resveratrol] results in increased expression of PRPF18 mRNA (PMID 23557933)
- [Plant Extracts co-treated with Resveratrol] results in increased expression of PRPF19 mRNA (PMID 23557933)
- [Coumestrol co-treated with Resveratrol] results in increased expression of PRPF4 mRNA (PMID 19167446)
- [Plant Extracts co-treated with Resveratrol] results in increased expression of PRPF4 mRNA (PMID 23557933)
- [Plant Extracts co-treated with Resveratrol] results in decreased expression of PRPF40B mRNA (PMID 23557933)
- [Plant Extracts co-treated with Resveratrol] results in increased expression of PRPF6 mRNA (PMID 23557933)
- [Plant Extracts co-treated with Resveratrol] results in decreased expression of PRPH2 mRNA (PMID 23557933)
- [Coumestrol co-treated with Resveratrol] results in increased expression of PRPS2 mRNA (PMID 19167446)
- [Plant Extracts co-treated with Resveratrol] results in increased expression of PRPSAP1 mRNA (PMID 23557933)
- [Plant Extracts co-treated with Resveratrol] results in increased expression of PRPSAP2 mRNA (PMID 23557933)
- [Plant Extracts co-treated with Resveratrol] results in decreased expression of PRR13 mRNA (PMID 23557933)
- [Plant Extracts co-treated with Resveratrol] results in decreased expression of PRR23B mRNA (PMID 23557933)
- [Plant Extracts co-treated with Resveratrol] results in decreased expression of PRR23E mRNA (PMID 23557933)
- [Plant Extracts co-treated with Resveratrol] results in increased expression of PRR3 mRNA (PMID 23557933)
- [Plant Extracts co-treated with Resveratrol] results in decreased expression of PRR35 mRNA (PMID 23557933)
- [Plant Extracts co-treated with Resveratrol] results in decreased expression of PRR7 mRNA (PMID 23557933)
- [Plant Extracts co-treated with Resveratrol] results in decreased expression of PRRC2A mRNA (PMID 23557933)
- [Plant Extracts co-treated with Resveratrol] results in increased expression of PRRC2B mRNA (PMID 23557933)
- [Plant Extracts co-treated with Resveratrol] results in decreased expression of PRRG2 mRNA (PMID 23557933)
- [Plant Extracts co-treated with Resveratrol] results in increased expression of PRRG4 mRNA (PMID 23557933)
- [Plant Extracts co-treated with Resveratrol] results in decreased expression of PRRT1 mRNA (PMID 23557933)
- [Plant Extracts co-treated with Resveratrol] results in decreased expression of PRRX2 mRNA (PMID 23557933)
- [Plant Extracts co-treated with Resveratrol] results in decreased expression of PRSS12 mRNA (PMID 23557933)
- [Plant Extracts co-treated with Resveratrol] results in decreased expression of PRSS22 mRNA (PMID 23557933)
- [Coumestrol co-treated with Resveratrol] results in decreased expression of PRSS23 mRNA (PMID 19167446)
- [Plant Extracts co-treated with Resveratrol] results in decreased expression of PRSS27 mRNA (PMID 23557933)
- [Plant Extracts co-treated with Resveratrol] results in decreased expression of PRSS35 mRNA (PMID 23557933)
- [Plant Extracts co-treated with Resveratrol] results in decreased expression of PRSS36 mRNA (PMID 23557933)
- [Plant Extracts co-treated with Resveratrol] results in decreased expression of PRSS41 mRNA (PMID 23557933)
- [Plant Extracts co-treated with Resveratrol] results in decreased expression of PRSS42P mRNA (PMID 23557933)
- [Plant Extracts co-treated with Resveratrol] results in decreased expression of PRSS45P mRNA (PMID 23557933)
- [Plant Extracts co-treated with Resveratrol] results in decreased expression of PRSS54 mRNA (PMID 23557933)
- [Plant Extracts co-treated with Resveratrol] results in decreased expression of PRSS58 mRNA (PMID 23557933)
- [Coumestrol co-treated with Resveratrol] results in decreased expression of PRSS8 mRNA (PMID 19167446)
- [Plant Extracts co-treated with Resveratrol] results in increased expression of PRXL2A mRNA (PMID 23557933)
